MNXR163345: Glutaryl Coenzyme A: (Acceptor) 2, 3-Oxidoreductase (Decarboxylating)

Reaction: glutaryl-CoA (MNXM1104451) + ubiquinone-10 (MNXM1364539) + H(+) (MNXM1) = ubiquinol-10 (MNXM1108515) + (2E)-butenoyl-CoA (MNXM1363936) + CO2 (MNXM13)
Mass and charge balanced.
Compounds:
- glutaryl-CoA (MNXM1104451; chebi:57378), C26H37N7O19P3S, charge -5, SMILES CC(C)(COP(=O)([O-])OP(=O)([O-])OC[C@H]1O[C@@H](N2C=NC3=C2N=CN=C3N)[C@H](O)[C@@H]1OP(=O)([O-])[O-])[C@@H](O)C(=O)NCCC(=O)NCCSC(=O)CCCC(=O)[O-]
- ubiquinone-10 (MNXM1364539; chebi:46245), C59H90O4, charge 0, SMILES COC1=C(OC)C(=O)C(C/C=C(\C)CC/C=C(\C)CC/C=C(\C)CC/C=C(\C)CC/C=C(\C)CC/C=C(\C)CC/C=C(\C)CC/C=C(\C)CC/C=C(\C)CCC=C(C)C)=C(C)C1=O
- H(+) (MNXM1; mnx:PROTON), H, charge 1, SMILES [H+]
- ubiquinol-10 (MNXM1108515; chebi:64183), C59H92O4, charge 0, SMILES COC1=C(O)C(C)=C(C/C=C(\C)CC/C=C(\C)CC/C=C(\C)CC/C=C(\C)CC/C=C(\C)CC/C=C(\C)CC/C=C(\C)CC/C=C(\C)CC/C=C(\C)CCC=C(C)C)C(O)=C1OC
- (2E)-butenoyl-CoA (MNXM1363936; chebi:57332), C25H36N7O17P3S, charge -4, SMILES C/C=C/C(=O)SCCNC(=O)CCNC(=O)[C@H](O)C(C)(C)COP(=O)([O-])OP(=O)([O-])OC[C@H]1O[C@@H](N2C=NC3=C2N=CN=C3N)[C@H](O)[C@@H]1OP(=O)([O-])[O-]
- CO2 (MNXM13; chebi:16526), CO2, charge 0, SMILES O=C=O

The same reaction in each source database:
- BiGG r0541 (Glutaryl Coenzyme A: (Acceptor) 2, 3-Oxidoreductase (Decarboxylating)): CO2 CO2 + Crotonoyl-CoA + Ubiquinol-10 = H+ + Glutaryl-CoA mitochondria + Ubiquinone-10
- VMH r0541: h + glutaryl-CoA(5-) + ubiquinone-10 => Carbon dioxide + crotonoyl-CoA(4-) + Ubiquinol-10
